Type: peptide

Targets:
1. NMU1 receptor [NMUR1] (agonist; pKi 8.8; human; PMID 15292653)
2. NMU1 receptor [NMUR1] (agonist, full agonist; pEC50 9.0-10.0; human; PMID 10894543, 10899166, 15292653)
3. NMU2 receptor [NMUR2] (agonist; pKi 9.3; human; PMID 15292653)
4. NMU2 receptor [NMUR2] (agonist, full agonist; pEC50 8.5-9.5; human; PMID 10894543, 10899166, 15292653)

Ligand: neuromedin U-8